EC 3.5.4.8: aminoimidazolase

Other names: 4-aminoimidazole deaminase
Class: Hydrolases (EC 3.-.-.-) > Acting on carbon-nitrogen bonds, other than peptide bonds (EC 3.5.-.-) > In cyclic amidines (EC 3.5.4.-)
Reaction catalysed:
- 4-aminoimidazole + H2O + H(+) = imidazol-4-one + NH4(+)
Rhea reactions: 4-aminoimidazole + H2O + H(+) = imidazol-4-one + NH4(+) (RHEA:22348)
Comments:
- Forms part of the xanthine-degradation pathway in some bacteria.
- The product of the reaction, imidazol-4-one, can be converted non-enzymically into formiminoglycine.
